Organism: Methanosarcina mazei (strain ATCC BAA-159 / DSM 3647 / Goe1 / Go1 / JCM 11833 / OCM 88) (Methanosarcina frisia)

Sub-pathway: 2-hydroxy-3-oxobutyl phosphate from D-ribulose 5-phosphate
Step 1 of 1: 3,4-dihydroxy-2-butanone 4-phosphate synthase, gene ribB (MM_1710), UniProt Q8PW86, EC 4.1.99.12
  D-ribulose 5-phosphate = (2S)-2-hydroxy-3-oxobutyl phosphate + formate + H(+) [RHEA:18457]
  Cofactors: Mg(2+), Mn(2+)
  Evidence for the pathway: by sequence model

Sub-pathway: riboflavin from 2-hydroxy-3-oxobutyl phosphate and 5-amino-6-(D-ribitylamino)uracil
Step 1 of 2: 6,7-dimethyl-8-ribityllumazine synthase, gene ribH (MM_0244), UniProt Q8Q093, EC 2.5.1.78
  (2S)-2-hydroxy-3-oxobutyl phosphate + 5-amino-6-(D-ribitylamino)uracil = 6,7-dimethyl-8-(1-D-ribityl)lumazine + phosphate + 2 H2O + H(+) [RHEA:26152]
  Evidence for the pathway: by sequence model

Pathway: riboflavin biosynthesis (cofactor biosynthesis) in Methanosarcina mazei (strain ATCC BAA-159 / DSM 3647 / Goe1 / Go1 / JCM 11833 / OCM 88) (Methanosarcina frisia).
